Reaction: GDP (MNXM1103285) + an H type 6 histo-blood group antigen (MNXM167018) = GDP-beta-L-fucose (MNXM1364176) + a beta-D-galactosyl-(1->4)-beta-D-glucosyl derivative (MNXM730997)
Not balanced or not checked.
Compounds:
- GDP (MNXM1103285; chebi:58189), C10H12N5O11P2, charge -3, SMILES NC1=NC2=C(N=CN2[C@@H]2O[C@H](COP(=O)([O-])OP(=O)([O-])[O-])[C@@H](O)[C@H]2O)C(=O)N1
- an H type 6 histo-blood group antigen (MNXM167018; metacycM:Type-6-H-Antigen), C18H31O15*, charge 0, SMILES [*]O[C@@H]1O[C@H](CO)[C@@H](O[C@@H]2O[C@H](CO)[C@H](O)[C@H](O)[C@H]2O[C@@H]2O[C@@H](C)[C@@H](O)[C@@H](O)[C@@H]2O)[C@H](O)[C@H]1O
- GDP-beta-L-fucose (MNXM1364176; chebi:57273), C16H23N5O15P2, charge -2, SMILES C[C@@H]1O[C@H](OP(=O)([O-])OP(=O)([O-])OC[C@H]2O[C@@H](N3C=NC4=C3N=C(N)NC4=O)[C@H](O)[C@@H]2O)[C@@H](O)[C@H](O)[C@@H]1O
- a beta-D-galactosyl-(1->4)-beta-D-glucosyl derivative (MNXM730997; chebi:140303), C12H21O11*, charge 0, SMILES [*]O[C@@H]1O[C@H](CO)[C@@H](O[C@@H]2O[C@H](CO)[C@H](O)[C@H](O)[C@H]2O)[C@H](O)[C@H]1O

The same reaction in each source database:
- MetaCyc: GDP-beta-L-fucose + a type 6 histo-blood group antigen precursor disaccharide => an H type 6 histo-blood group antigen + GDP + H+
- ModelSEED: D-Galactosyl-1,4-beta-D-glucosyl-R + GDP-beta-L-fucose = GDP + Type-6-H-Antigen

Names: type 2 galactoside alpha-(1,2)-fucosyltransferase
EC numbers: 2.4.1.344 (type 2 galactoside alpha-(1,2)-fucosyltransferase)
Source identifiers: MetaCyc RXN-18240, ModelSEED rxn44512
MetaNetX MNXR121530
